(22alpha)-hydroxy-isofucosterol (cpd24745) in ModelSEED biochemistry

formula C29H48O2, charge 0, mass 428.0; SMILES C/C=C(/C[C@H](O)[C@@H](C)[C@H]1CC[C@H]2[C@@H]3CC=C4C[C@@H](O)CC[C@]4(C)[C@H]3CC[C@]12C)C(C)C; InChIKey IYBGBNAVLWUPQU-YFTYSLQTSA-N

Synonyms: (22S)-22-hydroxy-isofucosterol

MetaCyc CPD-7191

Formed in:
- NADPH + O2 + H+ + delta5-Avenasterol => H2O + NADP + (22alpha)-hydroxy-isofucosterol (rxn24494, EC 1.14.13.-)
- NADPH + O2 + delta5-Avenasterol => NADP + (22alpha)-hydroxy-isofucosterol (rxn30933)
- O2 + delta5-Avenasterol + Reduced flavin <=> H2O + H+ + Flavin + (22alpha)-hydroxy-isofucosterol (rxn45408)